Possible Homo sapiens genes, matched automatically to the figure's text: TLR1, TLR2, TLR4, TLR6, TIRAP, TOLLIP, TLR9, MYD88, IRF3, IRAK4, IRAK2, IRAK1, TRAF6, IL1R1, IL1RAP, TRAM1, TICAM2, TMED7-TICAM2, TRIM69, TICAM1, TLR7, SEMA6A, CHUK, IKBKB, IKBKG, IKBKE, TBK1, UQCRFS1, RIPK1, RALBP1, KRR1, NFKB1

Caption: Convergence of Pathways in TLR and IL-1R SignalingUpon activation, the IL-1 receptor dimerized with the IL-1 receptor accessory protein. The two cytoplasmic TIR domains approximate and recruit MyD88 and Tollip. TLRs also dimerizes upon activation. This dimerization results in the recruitment of TIRAP and MyD88. TLR4 can also recruit TRAM and TRIF resulting in NF-KB and IRF3 production. TLR7 and TLR9 are activated in endosomes and also recruit MyD88. Regardless of the pathway responsible for MyD88 production, it then interacts with IRAK-4 recruiting IRAK-1, IRAK-2, and TRAF-6. This ultimately results in NF-KB production and translocation to the nucleus to produce inflammatory cytokines.
Paper: Monogenic IL-1 Mediated Autoinflammatory and Immunodeficiency Syndromes: Finding the Right Balance in Response to Danger Signals. Cailin Henderson, et al. Clin Immunol. ;135(2):210-222. PMC2856775, F1a
Pathway figure: Convergence of Pathways in TLR and IL-1R SignalingUpon activation, the IL-1 receptor dimerized with the IL-1 receptor accessory protein
